Caption: General biosynthetic pathway of flavonoids from p-coumaroyl-CoA. Flavanone is in bold, to emphasize its precursor role to other flavonoids. Arrow represents one biochemical reaction. CHS, chalcone synthase. CHI, chalcone isomerase. IFS, isoflavone synthase. FNS, flavone synthase I and II. F3H, flavanone 3-dioxygenase. FLS, flavonol synthase. DFR, dihydroflavonol 4-reductase. LDOX, leucoanthocyanidin dioxygenase. UFGT, UDP-glucose–flavonol O-glucosyltransferase. Chalcone synthase (E.C.2.3.1.74) produces a chalcone from a phenylpropanoid thioester (e.g., p-coumaroyl-CoA) by addition and subsequent cyclization of 3 molecules of malonyl-CoA. Chalcone isomerase (E.C.5.5.1.6) produces a flavanone from a chalcone through an intramolecular cyclization of an oxygen of the malonyl portion of the chalcone with the double bond originating from coumaric acid (see Figure 10). Isoflavone synthase (E.C. 1.14.14.87) produces an isoflavone from a flavanone by migration of their aryl group, from C-2 to C-3, combined with an oxidation of C-2, resulting in the double bond formation between C-2 and C-3. Flavone synthase I and II (E.C. 1.14.20.5) (E.C. 1.14.19.76) produce flavones from flavanone by oxidizing C-2 and C-3, forming a double bond. Flavanone 3-dioxygenase (E.C. 1.14.11.9) produces a dihydroflavonol from a flavanone by oxidizing C-3 using oxoglutarate, resulting in a hydroxyl group. Flavonol synthase (E.C. 1.14.20.6) produces a flavonol from a dihydroflavonol by oxoglutarate-dependent oxidation of C-2 and C-3, resulting in a double bond. Dihydroflavonol 4-reductase (E.C. 1.1.1.219) produces a leucoanthocyanidin from a dihydroflavonol by reducing the ketone group to a hydroxyl. Leucoanthocyanidin dioxygenase (E.C. 1.14.20.4) produces anthocyanidin from leucoanthocyanidin by oxidation of the C ring, resulting in loss of hydroxyl groups and positive charge acquisition in the heterocycle. UDP-glucose–flavonol O-glucosyltransferase (E.C. 2.4.1.91) produces anthocyanin by addition of sugar moieties to anthocyanidins
Paper: Exploring the Lesser-Known Bioactive Natural Products of Plant Species of the Genus Cannabis L.: Alkaloids, Phenolic Compounds, and Their Therapeutic Potential. Raphaël Boucher, et al. Plants (Basel). 2025 May;14(9). PMC12073235, F11
Pathway figure: General biosynthetic pathway of flavonoids from p-coumaroyl-CoA
